Pathway figure: Necrosis and apoptosis: morphological features and signaling pathways
Paper: Diversity and complexity of cell death: a historical review. Wonyoung Park, et al. Exp Mol Med. 2023 Aug;55(8):1573-1594. PMC10474147, F2
Possible Homo sapiens genes, matched automatically to the figure's text: FADD, TRADD, CASP10, CASP8, BID, CASP3, CASP7, BAX, CASP9

Caption: A Hallmarks of necrosis and apoptosis are illustrated. Necrosis is an uncontrolled and pathological form of cell death, marked by cell swelling, membrane rupture, and intracellular content release, leading to inflammation and tissue damage. In contrast, apoptosis is a tightly controlled form of cell death that involves characteristic morphological features, such as cell shrinkage, chromatin condensation, membrane blebbing, nuclear fragmentation, and apoptotic body formation. B The two signaling pathways that lead to apoptosis are described. The extrinsic pathway is initiated by the binding of death ligands, such as tumor necrosis factor (TNF)-α or Fas ligand (FasL), to death receptors, which activates caspase 8. The intrinsic pathway, regulated by the Bcl-2 family, is triggered by intracellular stressors, such as DNA damage and oxidative stress, resulting in the release of cytochrome c from mitochondria and activation of caspase 9. The two pathways ultimately converge on caspase 3, which mediates the execution of apoptosis.
